Organism: Methylobacterium sp. (strain 4-46)

Sub-pathway: L-valine from pyruvate
Step 2 of 4: Ketol-acid reductoisomerase (NADP(+)), gene ilvC (M446_3416), UniProt B0U8N5, EC 1.1.1.86
  (2R)-2,3-dihydroxy-3-methylbutanoate + NADP(+) = (2S)-2-acetolactate + NADPH + H(+) [RHEA:22068]
  (2R,3R)-2,3-dihydroxy-3-methylpentanoate + NADP(+) = (S)-2-ethyl-2-hydroxy-3-oxobutanoate + NADPH + H(+) [RHEA:13493]
  Cofactors: Mg(2+)
  Evidence for the pathway: by sequence model

Pathway: L-valine biosynthesis (amino-acid biosynthesis) in Methylobacterium sp. (strain 4-46).
